Mif (MGI:MGI:96982)
GO-CAM causal activity model. Organism: Mus musculus.

Annotated activities:
- Mif acts causally upstream of or within regulation of cell population proliferation [mutant phenotype: PMID 12878730]
- Mif acts causally upstream of or within cellular senescence [mutant phenotype: PMID 12878730]
- Mif acts causally upstream of or within DNA damage response, signal transduction by p53 class mediator [mutant phenotype: PMID 12878730]
- Mif has phenylpyruvate tautomerase activity [sequence orthology: GO_REF:0000008]
- Mif has phenylpyruvate tautomerase activity; occurs in intestine [mutant phenotype: PMID 16285950]